One subsystem of OptFlux repository model iFap484, a genome-scale metabolic model of Faecalibacterium prausnitzii: 6 reactions.

Boundary reactions, boundary, closed by default: Maltose_C12H22O11; 1,4-alpha-D-glucan_C36H62O31; Maltopentaose_C30H52O26; Maltohexaose_C36H62O31; Maltotetraose_C24H42O21; Maltotriose_C18H32O16.

Subsystem: Maltose and Maltopentaose and Maltotetraose and Maltotriose/Exchange